Text mining of the figure suggests these Homo sapiens genes: PC, LCAT, CER1, CERK

Caption: The pathway of the phospholipid and TCA. OAA: Oxaloacetate acid; CA: Citric acid; α-KGA: α-Ketoglutara acid; Succ: succinate acid; MA: Malate acid; GSLs: Glycosphingolip-ids; PIP2: Phosphatidylinositol-4, 5-diphosphate; LysoPI: Lysophosphatidylinositol; PI-PLC: Phosphoinositol specific phospholipase C; DAG: Diacylglycerol; Sph: Sphingosine; PC: Phosphatidylcholine; PE: Phosphatidylethanolamine; LysoPE: Lysophosphatidylethanolamine; LysoPC: Lysophosphatidylcholine; LCAT: Lecithin cholesterol lipoyl transferase; Cer: Ceramide; Cer-1-P: Ceramide 1-phosphate; SM: Sphingomyelin; DAG: Diacylglycerol; Sph-1-P: Sphingosine 1-phosphate; SphK: Sphingomyelin kinase; CERT: Ceramide transfer protein; CRAC: Endoplasmic reticulum Ca2+ release activates Ca2+ channels; IP3: Inositol 1,4,5-triphosphate; TCA: tricarboxylic acid cycle.
Paper: Effect of a Functional Phospholipid Metabolome-Protein Association Pathway on the Mechanism of COVID-19 Disease Progression. Mingshan Xue, et al. Int J Biol Sci. 2022;18(12):4618-4628. PMC9305269, F4
Pathway figure: Effect of a Functional Phospholipid Metabolome-Protein Association Pathway on the Mechanism of COVID-19 Disease Progression
